MetaCyc pathway class: Acid Resistance

ModelSEED biochemistry holds 3 reactions in this class.

Broader classes: Detoxification; Degradation/Utilization/Assimilation

Pathways whose reactions all fall in this class (3):
- arginine dependent acid resistance (1 reactions)
- L-glutamate degradation IX (via 4-aminobutanoate) (1 reactions)
- L-malate degradation I (1 reactions)